Organisms with evidence: Escherichia coli K-12 substr. MG1655, Haloferax mediterranei, Homo sapiens, Ruminococcus albus 8, Saccharomyces cerevisiae, Synechococcus elongatus PCC 7942
Source: MetaCyc

Reaction steps:
1. ammonium + L-glutamate + ATP => H+ + L-glutamine + ADP + phosphate (EC 6.3.1.2)
   enzyme: glutamine synthetase [Saccharomyces cerevisiae], encoded by GLN1 (YPR035W)
   enzyme: glutamine synthetase [Ruminococcus albus], encoded by gluN (Q4ZH57); cofactors: Mg2+
   enzyme: glutamine synthetase [Arabidopsis thaliana], encoded by GLN1;4 (At5g16570), GLN1;1, GLN1;2, GLN1;3
   enzyme: glutamine synthetase [Escherichia coli], encoded by glnA (b3870); cofactors: Mn2+; inhibited by D,L-cyclohexanephosphinothricin (competitive), L-histidine, L-phosphinothricin (competitive), L-serine, glycine, L-alanine (competitive), 2-amino-3-(phosphomethylphosphinyl)propanoate, D-glucosamine 6-phosphate, D,L- γ-hydroxyphosphinothricin (competitive), CTP, AMP, γ-methylphosphinothricin (competitive), L-methionine-D,L-sulphoximine (competitive), L-tryptophan, carbamoyl phosphate, D,L-α-methylphosphinothricin (competitive)
   enzyme: glutamine synthetase, gene not recorded
   enzyme: glutamine synthetase [Arabidopsis thaliana], encoded by GLN2 (At5g35630); located in chloroplast, mitochondrion
   enzyme: glutamine synthetase [Neurospora crassa], encoded by gln-1 (B11H7.090)
   enzyme: L-glutamine synthetase [Synechococcus elongatus], encoded by glnT (Q31KU3)
   enzyme: glutamine synthetase [Homo sapiens], encoded by GLUL (P15104); cofactors: Mg2+
   enzyme: cytosolic glutamine synthetase, gene not recorded
   enzyme: glutamine synthetase [Synechococcus elongatus], encoded by glnN (Q31RW8), glnA (O50210)
   enzyme: glutamine synthetase [Solanum lycopersicum], encoded by GS1
   enzyme: glutamine synthetase [Escherichia coli], encoded by glnA

Genes (13): GLN1, gluN, GLN1;4, glnA, GLN2, gln-1, glnT, GLUL, glnN, GLN1;1, GLN1;2, GLN1;3, GS1

The pathway described above is: L-glutamine biosynthesis I

Identifier: GLNSYN-PWY
Synonyms: L-glutamine - L-glutamate pathway
Pathway class: Ammonia Assimilation; L-glutamine Biosynthesis
Part of: ammonia assimilation cycle I
Linked pathways: L-glutamate -> L-glutamate Biosynthesis
Expected taxonomic range: Eukaryota; Bacteria; Archaea
References: PMID 16237031, 8096645, 16884924, 17020556, 11585846

Summary:
General background

The amino acid glutamine is a constituent of proteins and a nitrogen donor for many biosynthetic reactions, including the biosynthesis of amino acids, purines, pyrimidines, glucosamime and carbamoyl phosphate. The biosynthesis of glutamine is catalyzed by glutamine synthetase, a key enzyme of nitrogen metabolism found in all domains of life. Phylogenetic analysis of glutamine synthetase genes has suggested that they are among the oldest functioning genes in the history of evolution [PMID 8096645]. In microorganisms and plants, glutamine synthetase (also known as GS) has a role in ammonia assimilation in combination with glutamate synthase (glutamine: α-oxoglutarate aminotransferase, or GOGAT) as indicated by the pathway links and pathways ammonia assimilation cycle III and superpathway of ammonia assimilation (plants)). This is known as the GS/GOGAT pathway [Gottschalk86].

About this pathway

Three types of glutamine synthetases have been described, differing in number of subunits. The active site residues of all three types are conserved.

Glutamine synthetase type I is found mostly in bacteria and archaea, including Escherichia coli K-12 and Salmonella enterica enterica serovar Typhimurium (reviewed in [PMID 11585846]). It is a well-studied homododecamer built from two back-to-back hexameric rings.

Glutamine synthetase type II is found mostly in eukaryotes and some soil bacteria, but it has also been described in the halophilic archaeon Haloferax mediterranei [PMID 17020556, 16884924]. It is a homooctamer.

Glutamine synthetase type III has been described in anaerobic bacteria (such as Ruminococcus albus 8) and cyanobacteria, and is generally a homohexamer [PMID 16237031].
